# 3-methylcrotonoyl-CoA:carbon-dioxide ligase (ADP-forming)
KEGG reaction R04138

Equation
ATP + 3-Methylcrotonyl-CoA + HCO3- <=> ADP + Orthophosphate + 3-Methylglutaconyl-CoA

Compounds
ATP (C00002, C10H16N5O13P3)
ADP (C00008, C10H15N5O10P2)
Orthophosphate (C00009, H3PO4)
HCO3- (C00288, HCO3)
3-Methylcrotonyl-CoA (C03069, C26H42N7O17P3S)
3-Methylglutaconyl-CoA (C03231, C27H42N7O19P3S)

Substrate-product pairs
ATP / ADP (RC00002)
HCO3- / 3-Methylglutaconyl-CoA (RC00367)
3-Methylcrotonyl-CoA / 3-Methylglutaconyl-CoA (RC00942)

Pathways
Valine, leucine and isoleucine degradation (map00280)
Metabolic pathways (map01100)

Modules
Leucine degradation, leucine => acetoacetate + acetyl-CoA (M00036)

Enzymes
methylcrotonoyl-CoA carboxylase (EC 6.4.1.4)

Orthologs
3-methylcrotonyl-CoA carboxylase alpha subunit (MCCC1, accA1, K01968): human MCCC1; Arabidopsis MCCA
3-methylcrotonyl-CoA carboxylase beta subunit (MCCC2, accD1, K01969): human MCCC2; Arabidopsis MCCB

Cross-references
RHEA: 13592
